heme b biosynthesis II (oxygen-independent)

Source: MetaCyc pathway diagram

Identifier: HEMESYN2-PWY

Processes:
1. 4 H+ + uroporphyrinogen-III => 4 CO2 + coproporphyrinogen III
   catalysed by: uroporphyrinogen decarboxylase [chloroplast stroma]; HemE; UPD; HemE (inhibited by Hg2+, haematoporphyrin IX, iodoacetamide, coproporphyrin III, coproporphyrin I, N-ethylmaleimide, uroporphyrin I, porphobilinogen, phenylglyoxal, Cu2+, uroporphyrin III); uroporphyrinogen decarboxylase
2. coproporphyrinogen III + 2 SAM => 2 met + 2 CO2 + protoporphyrinogen IX + 2 5'-deoxyadenosine
   catalysed by: HemN
3. 3 MQ [plasma membrane] + protoporphyrinogen IX => protoporphyrin IX + 3 MQH2 [plasma membrane]
   catalysed by: HemG
4. protoporphyrin IX + Fe2+ => 2 H+ + ferroheme b
   catalysed by: HemH [membrane] (inhibited by iodoacetamide [membrane], copper sulfate [membrane], N-ethylmaleimide [membrane], Hg2+ [membrane], heme b [membrane], diacetyl [membrane]); HemH; YfeX; EfeB; ferrochelatase
